microRNA: hsa-miR-634
Species: Homo sapiens
Database: DIANA-TarBase

Experimentally supported targets (110):
- SLC1A5 (solute carrier family 1 member 5)
- GPR137 (G protein-coupled receptor 137)
- STC1 (stanniocalcin 1)
- MDN1 (midasin AAA ATPase 1)
- SOCS3 (suppressor of cytokine signaling 3)
- KLHL20 (kelch like family member 20)
- LAMP2 (lysosome associated membrane protein 2)
- ENTPD7 (ectonucleoside triphosphate diphosphohydrolase 7)
- TMEM185B (transmembrane protein 185B)
- SCD (stearoyl-CoA desaturase)
- CD276 (CD276 molecule)
- MYDGF (myeloid derived growth factor)
- MTX1 (metaxin 1)
- ITPRIPL2 (ITPRIP like 2)
- RHOA (ras homolog family member A)
- RSL1D1 (ribosomal L1 domain containing 1)
- DYNC1H1 (dynein cytoplasmic 1 heavy chain 1)
- PRPF8 (pre-mRNA processing factor 8)
- HNRNPL (heterogeneous nuclear ribonucleoprotein L)
- SH3PXD2A (SH3 and PX domains 2A)
- FLNA (filamin A)
- IFT56 (intraflagellar transport 56)
- JUN (Jun proto-oncogene, AP-1 transcription factor subunit)
- ARF4 (ARF GTPase 4)
- APPL2 (adaptor protein, phosphotyrosine interacting with PH domain and leucine zipper 2)
- TNFSF15 (TNF superfamily member 15)
- PPRC1 (PPARG related coactivator 1)
- RMND5A (required for meiotic nuclear division 5 homolog A)
- SSH1 (slingshot protein phosphatase 1)
- MYH9 (myosin heavy chain 9)
- IER2 (immediate early response 2)
- NPC1 (NPC intracellular cholesterol transporter 1)
- MYLIP (myosin regulatory light chain interacting protein)
- UBR4 (ubiquitin protein ligase E3 component n-recognin 4)
- NBAS (NBAS subunit of NRZ tethering complex)
- WDR1 (WD repeat domain 1)
- MMP1 (matrix metallopeptidase 1)
- MORF4L2 (mortality factor 4 like 2)
- TRIB1 (tribbles pseudokinase 1)
- CNOT12 (CCR4-NOT transcription complex subunit 12)
- FBLN1 (fibulin 1)
- AP1M1 (adaptor related protein complex 1 subunit mu 1)
- AHCYL1 (adenosylhomocysteinase like 1)
- HADHA (hydroxyacyl-CoA dehydrogenase trifunctional multienzyme complex subunit alpha)
- ARFGEF1 (ARF guanine nucleotide exchange factor 1)
- YWHAE (tyrosine 3-monooxygenase/tryptophan 5-monooxygenase activation protein epsilon)
- TIMMDC1 (translocase of inner mitochondrial membrane domain containing 1)
- CAVIN1 (caveolae associated protein 1)
- CBX6 (chromobox 6)
- HK1 (hexokinase 1)
- APH1B (aph-1B gamma-secretase subunit)
- ZNFX1 (zinc finger NFX1-type containing 1)
- SERINC3 (serine incorporator 3)
- TXNRD1 (thioredoxin reductase 1)
- DNAJB4 (DnaJ heat shock protein family (Hsp40) member B4)
- CCND1 (cyclin D1)
- STARD7 (StAR related lipid transfer domain containing 7)
- GAS6 (growth arrest specific 6)
- RIC8A (RIC8 guanine nucleotide exchange factor A)
- RBM39 (RNA binding motif protein 39)
- HOXA7 (homeobox A7)
- NFIC (nuclear factor I C)
- MAFG (MAF bZIP transcription factor G)
- TMED2 (transmembrane p24 trafficking protein 2)
- TRAM2 (translocation associated membrane protein 2)
- PLBD2 (phospholipase B domain containing 2)
- GTPBP2 (GTP binding protein 2)
- ATL3 (atlastin GTPase 3)
- CSNK1D (casein kinase 1 delta)
- ADAM9 (ADAM metallopeptidase domain 9)
- C14orf119 (chromosome 14 open reading frame 119)
- RHOBTB3 (Rho related BTB domain containing 3)
- SLFN5 (schlafen family member 5)
- BUB3 (BUB3 mitotic checkpoint protein)
- GNAI2 (G protein subunit alpha i2)
- NEDD8 (NEDD8 ubiquitin like modifier)
- CALU (calumenin)
- RABGAP1 (RAB GTPase activating protein 1)
- SMG1 (SMG1 nonsense mediated mRNA decay associated PI3K related kinase)
- MAP4K3 (mitogen-activated protein kinase kinase kinase kinase 3)
- ACTR3 (actin related protein 3)
- EPAS1 (endothelial PAS domain protein 1)
- TNRC6B (trinucleotide repeat containing adaptor 6B)
- SLC25A6 (solute carrier family 25 member 6)
- CREBBP (CREB binding lysine acetyltransferase)
- CDC50A (cell division cycle 50 P4-ATPase accessory subunit A)
- GLS (glutaminase)
- QKI (QKI, KH domain containing RNA binding)
- GPBP1 (GC-rich promoter binding protein 1)
- HNRNPUL2 (heterogeneous nuclear ribonucleoprotein U like 2)
- TGOLN2 (trans-golgi network protein 2)
- CPT2 (carnitine palmitoyltransferase 2)
- ZMYM1 (zinc finger MYM-type containing 1)
- SLC39A14 (solute carrier family 39 member 14)
- FASTKD4 (FASTK mitochondrial RNA regulator 4)
- TNFRSF10B (TNF receptor superfamily member 10b)
- CFL1 (cofilin 1)
- SOD2 (superoxide dismutase 2)
- NUCKS1 (nuclear casein kinase and cyclin dependent kinase substrate 1)
- ZNF451 (zinc finger protein 451)
- SCARB2 (scavenger receptor class B member 2)
- GNG12 (G protein subunit gamma 12)
- SRRM2 (serine/arginine repetitive matrix 2)
- ZNF780B (zinc finger protein 780B)
- PYGB (glycogen phosphorylase B)
- ACLY (ATP citrate lyase)
- RBSN (rabenosyn, RAB effector)
- DSEL (dermatan sulfate epimerase like)
- YWHAB (tyrosine 3-monooxygenase/tryptophan 5-monooxygenase activation protein beta)
- COL1A2 (collagen type I alpha 2 chain)
